Mirlet7f-2 (MGI:MGI:2676799)
GO-CAM causal activity model. Organism: Mus musculus.

Annotated activities:
- Mirlet7f-2 acts causally upstream of or within long-term synaptic potentiation [expression pattern: PMID 25858512]
- Mirlet7f-2 acts causally upstream of or within cellular response to amino acid stimulus (occurs in liver) [direct assay: PMID 20548288]
- Mirlet7f-2 acts causally upstream of or within BMP signaling pathway [direct assay: PMID 19520079]
- Mirlet7f-2 acts causally upstream of or within cellular senescence [direct assay: PMID 25751060]
Other statements:
- Mirlet7f-2 (part of RISC complex) [direct assay: PMID 23185045]